EC 2.4.2.22: xanthine phosphoribosyltransferase (BRENDA) (part 1 of 2)
Reaction: XMP + diphosphate = 5-phospho-alpha-D-ribose 1-diphosphate + xanthine
Class: Transferases > Glycosyltransferases > Pentosyltransferases
Synonyms: 5-phospho-alpha-D-ribose-1-diphosphate:xanthine phospho-D-ribosyltransferase, phosphoribosyltransferase, xanthine, Xan phosphoribosyltransferase, xanthine PRT, xanthosine 5'-phosphate pyrophosphorylase, xanthylate pyrophosphorylase, xanthylic pyrophosphorylase, XGPRT , XMP pyrophosphorylase, XPRT, XPRTase
BRENDA pathways: purine metabolism
KEGG pathways: Biosynthesis of secondary metabolites; Purine metabolism
MetaCyc pathways: (aminomethyl)phosphonate degradation; adenine and adenosine salvage I; adenine and adenosine salvage II; adenine and adenosine salvage III; adenine salvage; glyphosate degradation III; guanine and guanosine salvage I; guanine and guanosine salvage II; xanthine and xanthosine salvage

Krenitsky, T.A.; Neil, S.M.; Miller, R.L. Guanine and xanthine phosphoribosyltransfer activities of Lactobacillus casei and Escherichia coli. Their relationship to hypoxanthine and adenine phosphoribosyltransfer activities (1970), J. Biol. Chem., 245, 2605-2611.
Organisms: Escherichia coli, Lacticaseibacillus casei
Substrates and products: 5-phospho-alpha-D-ribose 1-diphosphate + xanthine -> 9-(5-phospho-beta-D-ribosyl)xanthine + diphosphate [Escherichia coli, Lacticaseibacillus casei]
Inhibitors (-): guanine [Lacticaseibacillus casei]
Ki: 0.1 mM for guanine [Lacticaseibacillus casei]
KM: 0.001 mM for xanthine [Lacticaseibacillus casei]

Kidder, G.W.; Nolan, L.L. Xanthine phosphoribosyltransferase in Leishmania: divalent cation activation (1982), J. Protozool., 29, 405-409.
Organisms: Leishmania braziliensis, Leishmania donovani, Leishmania mexicana, Leishmania tarentolae
Substrates and products: 5-phospho-alpha-D-ribose 1-diphosphate + guanine -> GMP + diphosphate [Leishmania donovani, Leishmania mexicana]; 5-phospho-alpha-D-ribose 1-diphosphate + hypoxanthine -> IMP + diphosphate [Leishmania donovani, Leishmania mexicana]; 5-phospho-alpha-D-ribose 1-diphosphate + xanthine -> 9-(5-phospho-beta-D-ribosyl)xanthine + diphosphate [Leishmania donovani, Leishmania tarentolae, Leishmania braziliensis]; 5-phospho-alpha-D-ribose 1-diphosphate + xanthine -> 9-(5-phospho-beta-D-ribosyl)xanthine + diphosphate (the enzymes catalyzing the transribosylation from 5-phospho-alpha-D-ribose 1-diphosphate to guanine, hypoxanthine and xanthine are inseparable) [Leishmania mexicana]
Metals and ions: Co2+ (less efficient in activation than Mn2+) [Leishmania donovani, Leishmania tarentolae]; Co2+ (efficiency is equal to Mn2+) [Leishmania mexicana, Leishmania braziliensis]; Mg2+ (very low activation) [Leishmania donovani, Leishmania tarentolae, Leishmania mexicana, Leishmania braziliensis]; Mn2+ (efficient activation) [Leishmania donovani, Leishmania tarentolae, Leishmania mexicana, Leishmania braziliensis]; Zn2+ (very low activation) [Leishmania donovani, Leishmania tarentolae, Leishmania mexicana, Leishmania braziliensis]
Source tissue: promastigote [Leishmania donovani, Leishmania tarentolae, Leishmania mexicana, Leishmania braziliensis]

Tuttle, J.V.; Krenitsky, T.A. Purine phosphoribosyltransferases from Leishmania donovani (1980), J. Biol. Chem., 255, 909-916.
Organisms: Leishmania donovani
Substrates and products: 5-phospho-alpha-D-ribose 1-diphosphate + xanthine -> 9-(5-phospho-beta-D-ribosyl)xanthine + diphosphate
Molecular weight: 54000 Da (in absence of 5-phospho-alpha-D-ribose 1-diphosphate, gel filtration); 62000 Da (in presence of 5-phospho-alpha-D-ribose 1-diphosphate, gel filtration)

Miller, R.L.; Adamczyk, D.L.; Fyfe, J.A.; Elion, G.B. Xanthine phosphoribosyltransferase from Streptococcus faecalis. Properties and specificity (1974), Arch. Biochem. Biophys., 165, 349-358.
Organisms: Enterococcus faecalis
Substrates and products: 5-phospho-alpha-D-ribose 1-diphosphate + 4,6-dihydroxypyrazolo[3,4-d]pyrimidine -> ? (at 0.064% of the activity with xanthine); 5-phospho-alpha-D-ribose 1-diphosphate + 5,7-dihydroxy-v-triazolo[4,5-d]pyrimidine -> ? (at 16.8% of the activity with xanthine); 5-phospho-alpha-D-ribose 1-diphosphate + adenine -> AMP + diphosphate (at 0.25% of the activity with xanthine); 5-phospho-alpha-D-ribose 1-diphosphate + hypoxanthine -> IMP + diphosphate (at 0.19% of the activity with xanthine); 5-phospho-alpha-D-ribose 1-diphosphate + xanthine -> 9-(5-phospho-beta-D-ribosyl)xanthine + diphosphate
Inhibitors (-): 1-Methylxanthine; 2,4-dihydroxy-5,6-tetramethylenepyrimidine; 2,4-Dihydroxypteridine; 2,4-dihydroxypyrido[2,3-d]pyrimidine; 2,4-dihydroxypyrido[3,2-d]pyrimidine; 2,4-dihydroxypyrido[3,4-d]pyrimidine; 2,4-dihydroxypyrrolo[2,3-d]pyrimidine; 2,6-dithioxanthine; 2-hydroxy-6-methylthiopurine; 2-Hydroxypurine; 2-mercaptopurine; 2-methylhypoxanthine; 2-methylthio-6-hydroxypurine; 2-Thioxanthine; 3-Methylxanthine; 4,6-dihydroxypyrazolo[3,4-d]-pyrimidine; 4-aminoimidazole-5-carboxamide; 4-hydroxypyrazolo[3,4-d]pyrimidine; 4-mercapto-6-hydroxypyrazolo[3,4-d]pyrimidine; 4-mercaptopyrazolo[3,4-d]pyrimidine; 5,7-dihydroxy(1,2,5)thiadiazolo[3,4-d]pyrimidine; 5,7-dihydroxy-v-triazolo[4,5-d]pyrimidine; 5,7-dihydroxypyrazolo[4,3-d]pyrimidine; 5-acetamidouracil; 5-Aminouracil; 5-anilinouracil; 5-formamidouracil; 5-phospho-alpha-D-ribose 1-diphosphate; 6-Mercaptopurine; 6-Thioxanthine; 7-methylxanthine; 8-mercaptoxanthine; 8-methylxanthine; 9-methylxanthine; adenine; ATP (1 mM, 11% inhibition); CDP (1 mM, 10% inhibition); CTP (1 mM, 27% inhibition); GDP (1 mM, 93 inhibition); GMP (1 mM, 89% inhibition); GTP (1 mM, 91% inhibition); guanine; hypoxanthine; isoguanine; purine; TDP (1 mM, 18% inhibition); TTP (1 mM, 13% inhibition); UDP (1 mM, 15% inhibition); Uracil; uric acid; UTP (1 mM, 17% inhibition); xanthine; XDP (1 mM, 89% inhibition); XMP (1 mM, 92% inhibition); XTP (1 mM, 92% inhibition)
Ki: 0.0022 mM for 5,7-dihydroxypyrazolo[4,3-d]pyrimidine; 0.0041 mM for 2,4-dihydroxypyrido[3,2-d]pyrimidine; 0.021 mM for 5-phospho-alpha-D-ribose 1-diphosphate; 0.024 mM for xanthine; 0.024 mM for 2,4-Dihydroxypteridine; 0.032 mM for 5,7-dihydroxy(1,2,5)thiadiazolo[3,4-d]pyrimidine; 0.11 mM for 5,7-dihydroxy-v-triazolo[4,5-d]pyrimidine; 0.15 mM for 2,6-dithioxanthine; 0.17 mM for 2-hydroxy-6-methylthiopurine; 0.2 mM for 4-mercapto-6-hydroxypyrazolo[3,4-d]pyrimidine; 0.31 mM for 4,6-dihydroxypyrazolo[3,4-d]-pyrimidine; 0.34 mM for 6-Thioxanthine; 0.38 mM for 2-Thioxanthine; 0.39 mM for 8-mercaptoxanthine; 0.62 mM for 3-Methylxanthine
KM: 0.019 mM for 5,7-dihydroxy-v-triazolo[4,5-d]pyrimidine; 0.02 mM for xanthine; 0.053 mM for 5-phospho-alpha-D-ribose 1-diphosphate
Specific activity: 3.65 µmol/min/mg
Molecular weight: 42000 Da (gel filtration)
pH optimum: 7.4-8.8
pH range: 6.9-9.1 (80% of maximal activity at pH 6.9 and 9.1)
pH stability: 5.6-10 (stable)
Thermal stability: 25 °C (pH 5.6-10, stable for 30 min)
Stability: increase in potassium phosphate buffer concentration from 1-50 mM increases stability; stabilizing compounds are: 5-phospho-alpha-D-ribose 1-diphosphate, XMP, 6-oxo-substituted purine nucleotides
Storage: -70°C, stable for 6 months in intacts cells

Vos, S.; de Jersey, J.; Martin, J.L. Crystal structure of Escherichia coli xanthine phosphoribosyltransferase (1997), Biochemistry, 36, 4125-4134.
Organisms: Escherichia coli
Protein: gpt (P0A9M5)
Substrates and products: 5-phospho-alpha-D-ribose 1-diphosphate + guanine -> GMP + diphosphate; 5-phospho-alpha-D-ribose 1-diphosphate + hypoxanthine -> IMP + diphosphate; 5-phospho-alpha-D-ribose 1-diphosphate + xanthine -> 9-(5-phospho-beta-D-ribosyl)xanthine + diphosphate
Metals and ions: Mg2+ (magnesium and sulfate can bind together in the active site, in the absence of other products or substrates. The magnesium interacts with a highly conserved aspartate residue)
KM: 0.0043 mM for guanine; 0.0305 mM for xanthine; 0.0908 mM for hypoxanthine; 0.139 mM for 5-phospho-alpha-D-ribose 1-diphosphate
kcat: 54.8 s-1 for hypoxanthine; 112 s-1 for 5-phospho-alpha-D-ribose 1-diphosphate; 112 s-1 for guanine; 150 s-1 for xanthine
Crystal structure: hanging drop vapor diffusion method

Guetsova, M.L.; Crother, T.R.; Taylor, M.W.; Daignan-Fornier, B. Isolation and characterization of the Saccharomyces cerevisiae XPT1 gene encoding xanthine phosphoribosyl transferase (1999), J. Bacteriol., 181, 2984-2986.
Organisms: Saccharomyces cerevisiae
Substrates and products: 5-phospho-alpha-D-ribose 1-diphosphate + hypoxanthine -> IMP + diphosphate; 5-phospho-alpha-D-ribose 1-diphosphate + xanthine -> 9-(5-phospho-beta-D-ribosyl)xanthine + diphosphate
Cloning: isolation and characterization of the XPT1 gene

Naguib, F.N.M.; Iltzsch, M.H.; el Kouni, M.M.; Panzica, R.P.; el Kouni, M.H. Structure-activity relationships for the binding of ligands to xanthine or guanine phosphoribosyltransferase from Toxoplasma gondii (1995), Biochem. Pharmacol., 50, 1685-1693.
Organisms: Toxoplasma gondii
Substrates and products: 5-phospho-alpha-D-ribose 1-diphosphate + adenine -> AMP + diphosphate (less than 1% of the activity with xanthine); 5-phospho-alpha-D-ribose 1-diphosphate + guanine -> GMP + diphosphate; 5-phospho-alpha-D-ribose 1-diphosphate + hypoxanthine -> IMP + diphosphate; 5-phospho-alpha-D-ribose 1-diphosphate + xanthine -> 9-(5-phospho-beta-D-ribosyl)xanthine + diphosphate
Inhibitors (-): 2,6-diaminopurine; 2,6-dichloropurine; 2,6-dioxo-1,3,7-trimethylpurine; 2,6-dioxo-1,3,9-trimethylpurine; 2,6-dioxo-3-isobutyl-1-methylpurine; 2,6-dioxo-7-(beta-hydroxypropyl)-1,3-dimethylpurine; 2,6-dithiopurine; 2-amino-1-methylhypoxanthine; 2-amino-1-methylpurine; 2-amino-6-chloropurine; 2-amino-7-deazahypoxanthine; 2-amino-7-methylhypoxanthine; 2-amino-9-deazahypoxanthine; 2-amino-9-methylhypoxanthine; 2-aminohypoxanthine; 2-Aminopurine; 2-aminopurine-6-thione; 2-aza-3-deazahypoxanthine; 2-aza-6-amino-3-deazapurine; 2-aza-6-thio-3-deazapurine; 2-oxo 7-methylhypoxanthine; 2-oxo-1-methylhypoxanthine; 2-oxo-3-methylhypoxanthine; 2-oxo-6-thiopurine; 2-oxohypoxanthine; 2-oxohypoxanthine-N3-oxide; 2-oxopurine; 2-thiohypoxanthine; 4-oxopyrimidine; 5(4)-amino-4-imidazolecarboxamide; 5-fluorocytosine; 6-amino-1-methylpurine; 6-amino-2,8-diaza-3-deazapurine; 6-amino-2-chloropurine; 6-amino-2-methylpurine; 6-amino-2-oxopurine; 6-amino-7-deazapurine; 6-amino-8-bromopurine; 6-benzylaminopurine; 6-Chloropurine; 6-Hydroxymethylpterin; 6-methoxypurine; 6-Methylaminopurine; 6-Thiopurine; 8-aza-1,3-dideazapurine; 8-aza-1-nitro-1,3-dideazapurine; 8-aza-2,6-diaminopurine; 8-aza-2-aminohypoxanthine; 8-aza-6-aminopurine; 8-aza-7-deaza-6-aminopurine; 8-aza-7-deaza-6-thiopurine; 8-aza-7-deazahypoxanthine; 8-Azahypoxanthine; 8-bromo-2-aminohypoxanthine; 8-oxohypoxanthine; 8-thiohypoxanthine; adenine; Benzonitrile; cytosine; guanine; hypoxanthine; isocytosine; Uracil; xanthine
Ki: 0.002 mM for 2-aminopurine-6-thione; 0.0035 mM for hypoxanthine; 0.006 mM for 6-Thiopurine; 0.0079 mM for 5(4)-amino-4-imidazolecarboxamide; 0.012 mM for 2-aminohypoxanthine; 0.014 mM for 2-amino-9-deazahypoxanthine; 0.014 mM for 2-oxohypoxanthine; 0.022 mM for 2-aza-3-deazahypoxanthine; 0.026 mM for 2-amino-7-deazahypoxanthine; 0.03 mM for 2-aza-6-thio-3-deazapurine; 0.035 mM for 8-aza-7-deazahypoxanthine; 0.04 mM for 2-amino 1-methylhypoxanthine; 0.053 mM for 6-amino-2-oxopurine; 0.067 mM for 2-Aminopurine; 0.068 mM for 2-thiohypoxanthine; 0.081 mM for 8-aza-7-deaza-6-aminopurine; 0.1 mM for 6-Chloropurine; 0.23 mM for 2-amino-6-chloropurine; 0.23 mM for 2-amino-9-methylhypoxanthine; 0.231 mM for 2-aza-6-amino-3-deazapurine; 0.246 mM for 2-oxo-6-thiopurine; 0.286 mM for cytosine; 0.29 mM for 2-amino 1-methylpurine; 0.31 mM for 6-amino 1-methylpurine; 0.37 mM for 6-amino-2-methylpurine; 0.379 mM for 4-oxopyrimidine; 0.38 mM for 6-methoxypurine; 0.39 mM for 8-aza-1-nitro-1,3-dideazapurine; 0.41 mM for 2,6-dichloropurine; 0.42 mM for 2,6-dithiopurine; 0.42 mM for 8-thiohypoxanthine; 0.437 mM for 6-amino-2,8-diaza-3-deazapurine; 0.54 mM for 8-bromo-2-aminohypoxanthine; 0.57 mM for 2-oxopurine; 0.657 mM for 5-fluorocytosine; 0.75 mM for 6-amino-8-bromopurine; 0.808 mM for Uracil; 0.85 mM for 8-aza-2,6-diaminopurine; 0.87 mM for Benzonitrile; 0.88 mM for 8-aza-7-deaza 6-thiopurine; 0.97 mM for 6-Methylaminopurine; 1 mM for 2,6-dioxo-1,3,7-trimethylpurine; 1.06 mM for isocytosine; 1.1 mM for 6-benzylaminopurine; 1.3 mM for 2-oxohypoxanthine-N3-oxide; 1.4 mM for 2-oxo 1-methylhypoxanthine; 1.5 mM for 2,6-dioxo 3-isobutyl-1-methylpurine; 1.7 mM for 6-amino-7-deazapurine; 1.9 mM for 2,6-dioxo-7-(beta-hydroxypropyl)-1,3-dimethylpurine; 1.9 mM for 2-oxo 7-methylhypoxanthine; 2 mM for 8-Azahypoxanthine; 2.2 mM for 6-amino-2-chloropurine; 2.5 mM for 8-aza-6-aminopurine; 2.6 mM for 8-aza-2-aminohypoxanthine; 3.1 mM for 2-amino-7-methylhypoxanthine; 3.4 mM for 6-Hydroxymethylpterin; 4.1 mM for 8-oxohypoxanthine; 5.2 mM for 8-aza-1,3-dideazapurine; 5.3 mM for 2,6-dioxo-1,3,9-trimethylpurine
KM: 0.0012 mM for hypoxanthine; 0.0013 mM for guanine; 0.0029 mM for adenine; 0.003 mM for xanthine
pH optimum: 7.5 (reaction with hypoxanthine and guanine); 7.8 (reaction with xanthine); 8-9.5 (reaction with adenine)

Jardim, A.; Bergeson, S.E.; Shih, S.; Carter, N.; Lucas, R.W.; Merlin, G.; Myler, P.J.; Stuart, K.; Ullman, B. Xanthine phosphoribosyltransferase from Leishmania donovani. Molecular cloning, biochemical characterization, and genetic analysis (1999), J. Biol. Chem., 274, 34403-34410.
Organisms: Leishmania donovani
Substrates and products: 5-phospho-alpha-D-ribose 1-diphosphate + guanine -> GMP + diphosphate; 5-phospho-alpha-D-ribose 1-diphosphate + hypoxanthine -> IMP + diphosphate; 5-phospho-alpha-D-ribose 1-diphosphate + xanthine -> 9-(5-phospho-beta-D-ribosyl)xanthine + diphosphate
KM: 0.0071 mM for xanthine; 0.448 mM for hypoxanthine
kcat: 2.6 s-1 for hypoxanthine; 3.5 s-1 for xanthine
Cloning: expression in Escherichia coli
Application: medicine (the enzyme lacks a mammalian counterpart and is, therefore, a potential target for antiparasitic therapy)

Zarella-Boitz, J.M.; Rager, N.; Jardim, A.; Ullman, B. Subcellular localization of adenine and xanthine phosphoribosyltransferases in Leishmania donovani (2004), Mol. Biochem. Parasitol., 134, 43-51.
Organisms: Leishmania donovani
Natural substrates and products: 5-phospho-alpha-D-ribose 1-diphosphate + xanthine -> 9-(5-phospho-beta-D-ribosyl)xanthine + diphosphate (the enzyme is involved in purine nucleotide synthesis via phosphorylation of purines acquisited from the host, since Leishmania donovani is not able to perform de novo biosynthesis of purine nucleotides)
Substrates and products: 5-phospho-alpha-D-ribose 1-diphosphate + xanthine -> 9-(5-phospho-beta-D-ribosyl)xanthine + diphosphate
Localisation: glycosome (deletion of the glycosomal targeting sequence, a C-terminal tripeptide, leads to mislocation of the enzyme in the cytosol, where the enzyme nevertheless is still active); immunohistologic subcellular localization study; peroxisome (deletion of the peroxisomal targeting sequence is not required for activity)
Source tissue: promastigote
Variants: deletion of the glycosomal targeting sequence, a C-terminal tripeptide, leads to mislocation of the enzyme in the cytosol, where the enzyme nevertheless is still active
Cloning: expression of full length and C-terminally truncated enzymes in Escherichia coli
Purification: recombinant full length and C-terminally truncated enzymes from Escherichia coli by affinity chromatography
Names used: xanthine PRT; XPRT

Arent, S.; Kadziola, A.; Larsen, S.; Neuhard, J.; Jensen, K.F. The extraordinary specificity of xanthine phosphoribosyltransferase from Bacillus subtilis elucidated by reaction kinetics, ligand binding, and crystallography (2006), Biochemistry, 45, 6615-6627.
Organisms: Bacillus subtilis
Protein: xpt (P42085)
Substrates and products: 5-phospho-alpha-D-ribose 1-diphosphate + guanine -> GMP + diphosphate; 5-phospho-alpha-D-ribose 1-diphosphate + hypoxanthine -> IMP + diphosphate; 5-phospho-alpha-D-ribose 1-diphosphate + xanthine -> 9-(5-phospho-beta-D-ribosyl)xanthine + diphosphate (in a sequential reaction mechanism XPRTase binds first 5-phospho-alpha-D-ribose 1-diphosphate, stabilizing its active dimeric form, and subsequently xanthine)
Inhibitors (-): GMP (competitive against 5-phospho-alpha-D-ribose 1-diphosphate); Pyrophosphate (noncompetitive); XMP (competitive against 5-phospho-alpha-D-ribose 1-diphosphate)
Ki: 0.022 mM for XMP (Kis); 0.033 mM for GMP (Kis)
KM: 0.0022 mM for xanthine; 0.03 mM for 5-phospho-alpha-D-ribose 1-diphosphate (cosubstrate: xanthine); 0.281 mM for guanine; 1.25 mM for hypoxanthine
kcat: 0.03 s-1 for guanine; 0.5 s-1 for hypoxanthine; 11 s-1 for xanthine
pH optimum: 8-8.5 (substrate: xanthine); 9.5 (substrate: hypoxanthine)
Crystal structure: crystal structure of the dimeric XPRTase-GMP complex was determined to 2.05 A resolution
Purification: purification and formation of nucleotide free, GMP and XMP saturated complexes
Names used: XPRTase

Boitz, J.M.; Ullman, B. A conditional mutant deficient in hypoxanthine-guanine phosphoribosyltransferase and xanthine phosphoribosyltransferase validates the purine salvage pathway of Leishmania donovani (2006), J. Biol. Chem., 281, 16084-16089.
Organisms: Leishmania donovani
Natural substrates and products: either hypoxanthine-guanine phosphoribosyltransferase or xanthine phosphoribosyltransferase is absolutely essential for purine acquisition, parasite viability, and parasite infectivity of mouse macrophages

Boitz, J.M.; Ullman, B. Leishmania donovani singly deficient in HGPRT, APRT or XPRT are viable in vitro and within mammalian macrophages (2006), Mol. Biochem. Parasitol., 148, 24-30.
Organisms: Leishmania donovani
Natural substrates and products: xanthine phosphoribosyltransferase is involved in acquirement of purine nutrients of Leimania from the host, the enzyme is not essential for purine salvage or viability
Names used: XPRT

Ullman, B.; Cyr, N.; Choi, K.; Jardim, A. Acidic residues in the purine binding site govern the 6-oxopurine specificity of the Leishmania donovani xanthine phosphoribosyltransferase (2010), Int. J. Biochem. Cell Biol., 42, 253-262.
Organisms: Leishmania donovani
Substrates and products: 5-phospho-alpha-D-ribose 1-diphosphate + guanine -> GMP + diphosphate; 5-phospho-alpha-D-ribose 1-diphosphate + hypoxanthine <=> IMP + diphosphate; 5-phospho-alpha-D-ribose 1-diphosphate + xanthine -> 9-(5-phospho-beta-D-ribosyl)xanthine + diphosphate; 9-(5-phospho-beta-D-ribosyl)xanthine + diphosphate -> 5-phospho-alpha-D-ribose 1-diphosphate + xanthine; IMP + diphosphate <=> 5-phospho-alpha-D-ribose 1-diphosphate + hypoxanthine
Metals and ions: Mg2+ (maximal catalytic activity with 0.06 mM); Mn2+ (maximal catalytic activity with 0.06 mM. Substitution of Mn2+ for Mg2+ results in ca. 2fold increase in the XPRT turnover rate without altering the xanthine Km value. Replacement of Mg2+ with Mn2+ increases the 5-phospho-alpha-D-ribose 1-diphosphate Km value ca. 2fold. XPRT-catalyzed hypoxanthine phosphoribosylation reveals that substitution of Mg2+ with Mn2+ results in a ca. 4fold increase in the hypoxanthine kcat value and ca. 3fold decrease in the hypoxanthine Km value)
Inhibitors (-): GMP (inhibition of the xanthine phosphoribosylation)
Ki: 0.039 mM for GMP (wild-type); 0.044 mM for GMP (mutant E215D); 0.067 mM for GMP (mutant E198D/E215D)
KM: 0.0021 mM for hypoxanthine (mutant E198D/E215D, at 25°C, 40 mM Tris-HCl, pH 7.5, 1 mM 5-phospho-alpha-D-ribose 1-diphosphate); 0.0034 mM for 5-phospho-alpha-D-ribose 1-diphosphate (mutant E198D/E215D, at 25°C, 40 mM Tris-HCl, pH 7.5, 1 mM hypoxanthine); 0.0049 mM for guanine (mutant E198D/E215D, at 25°C, 40 mM Tris-HCl, pH 7.5, 1 mM 5-phospho-alpha-D-ribose 1-diphosphate); 0.0059 mM for diphosphate (mutant E198D/E215D, in the presence of 1 mM 9-(5-phospho-beta-D-ribosyl)xanthine); 0.0073 mM for 5-phospho-alpha-D-ribose 1-diphosphate (mutant E198D/E215D, at 25°C, 40 mM Tris-HCl, pH 7.5, 1 mM xanthine); 0.0073 mM for xanthine (wild-type, at 25°C, 40 mM Tris-HCl, pH 7.5, 1 mM 5-phospho-alpha-D-ribose 1-diphosphate); 0.0078 mM for xanthine (mutant E198D, at 25°C, 40 mM Tris-HCl, pH 7.5, 1 mM 5-phospho-alpha-D-ribose 1-diphosphate); 0.0078 mM for IMP (mutant E198D/E215D, at 25°C, in TM buffer); 0.008 mM for IMP (mutant E198D, at 25°C, in TM buffer); 0.008 mM for IMP (mutant E215D, at 25°C, in TM buffer); 0.008 mM for IMP (mutant E215Q, at 25°C, in TM buffer); 0.008 mM for IMP (wild-type, at 25°C, in TM buffer); 0.0162 mM for 5-phospho-alpha-D-ribose 1-diphosphate (wild-type, at 25°C, 40 mM Tris-HCl, pH 7.5, 1 mM xanthine); 0.0181 mM for 5-phospho-alpha-D-ribose 1-diphosphate (mutant E215D, at 25°C, 40 mM Tris-HCl, pH 7.5, 1 mM hypoxanthine); 0.0199 mM for xanthine (mutant E215D, at 25°C, 40 mM Tris-HCl, pH 7.5, 1 mM 5-phospho-alpha-D-ribose 1-diphosphate); 0.023 mM for 5-phospho-alpha-D-ribose 1-diphosphate (mutant E215Q, at 25°C, 40 mM Tris-HCl, pH 7.5, 1 mM hypoxanthine); 0.0244 mM for 5-phospho-alpha-D-ribose 1-diphosphate (mutant E215D, at 25°C, 40 mM Tris-HCl, pH 7.5, 1 mM xanthine); 0.025 mM for guanine (mutant E215Q, at 25°C, 40 mM Tris-HCl, pH 7.5, 1 mM 5-phospho-alpha-D-ribose 1-diphosphate); 0.0251 mM for 5-phospho-alpha-D-ribose 1-diphosphate (mutant E198D, at 25°C, 40 mM Tris-HCl, pH 7.5, 1 mM hypoxanthine); 0.028 mM for diphosphate (mutant E215Q, in the presence of 1 mM 9-(5-phospho-beta-D-ribosyl)xanthine); 0.0288 mM for 5-phospho-alpha-D-ribose 1-diphosphate (wild-type, at 25°C, 40 mM Tris-HCl, pH 7.5, 1 mM hypoxanthine); 0.035 mM for xanthine (mutant E215Q, at 25°C, 40 mM Tris-HCl, pH 7.5, 1 mM 5-phospho-alpha-D-ribose 1-diphosphate); 0.0382 mM for 5-phospho-alpha-D-ribose 1-diphosphate (mutant E198D, at 25°C, 40 mM Tris-HCl, pH 7.5, 1 mM xanthine); 0.039 mM for diphosphate (wild-type, in the presence of 1 mM 9-(5-phospho-beta-D-ribosyl)xanthine); 0.045 mM for 5-phospho-alpha-D-ribose 1-diphosphate (mutant E215Q, at 25°C, 40 mM Tris-HCl, pH 7.5, 1 mM xanthine); 0.074 mM for diphosphate (mutant E198D/E215D, in the presence of 8 mM IMP); 0.0913 mM for xanthine (mutant E198D/E215D, at 25°C, 40 mM Tris-HCl, pH 7.5, 1 mM 5-phospho-alpha-D-ribose 1-diphosphate); 0.092 mM for 9-(5-phospho-beta-D-ribosyl)xanthine (wild-type, in TM buffer); 0.094 mM for 9-(5-phospho-beta-D-ribosyl)xanthine (mutant E215Q, in TM buffer); 0.1 mM for guanine (mutant E198D, at 25°C, 40 mM Tris-HCl, pH 7.5, 1 mM 5-phospho-alpha-D-ribose 1-diphosphate); 0.1 mM for guanine (mutant E215D, at 25°C, 40 mM Tris-HCl, pH 7.5, 1 mM 5-phospho-alpha-D-ribose 1-diphosphate); 0.115 mM for diphosphate (mutant E215D, in the presence of 1 mM 9-(5-phospho-beta-D-ribosyl)xanthine); 0.129 mM for hypoxanthine (mutant E215Q, at 25°C, 40 mM Tris-HCl, pH 7.5, 1 mM 5-phospho-alpha-D-ribose 1-diphosphate); 0.133 mM for diphosphate (mutant E198D, in the presence of 1 mM 9-(5-phospho-beta-D-ribosyl)xanthine); 0.358 mM for 9-(5-phospho-beta-D-ribosyl)xanthine (mutant E198D, in TM buffer); 0.396 mM for 9-(5-phospho-beta-D-ribosyl)xanthine (mutant E215D, in TM buffer); 0.458 mM for hypoxanthine (wild-type, at 25°C, 40 mM Tris-HCl, pH 7.5, 1 mM 5-phospho-alpha-D-ribose 1-diphosphate); 0.524 mM for hypoxanthine (mutant E215D, at 25°C, 40 mM Tris-HCl, pH 7.5, 1 mM 5-phospho-alpha-D-ribose 1-diphosphate); 0.533 mM for 9-(5-phospho-beta-D-ribosyl)xanthine (mutant E198D/E215D, in TM buffer)
KM: 0.567 mM for hypoxanthine (mutant E198D, at 25°C, 40 mM Tris-HCl, pH 7.5, 1 mM 5-phospho-alpha-D-ribose 1-diphosphate)
kcat: 0.00367 s-1 for 9-(5-phospho-beta-D-ribosyl)xanthine (mutant E215D, at 25°C, in TM buffer); 0.0038 s-1 for diphosphate (mutant E215D, in the presence of 1 mM 9-(5-phospho-beta-D-ribosyl)xanthine); 0.0045 s-1 for diphosphate (mutant E198D/E215D, in the presence of 8 mM IMP); 0.006167 s-1 for IMP (mutant E198D/E215D, at 25°C, in TM buffer); 0.0093 s-1 for diphosphate (mutant E198D, in the presence of 1 mM 9-(5-phospho-beta-D-ribosyl)xanthine); 0.0103 s-1 for 9-(5-phospho-beta-D-ribosyl)xanthine (mutant E198D, at 25°C, in TM buffer); 0.0118 s-1 for diphosphate (mutant E198D/E215D, in the presence of 1 mM 9-(5-phospho-beta-D-ribosyl)xanthine); 0.0148 s-1 for 9-(5-phospho-beta-D-ribosyl)xanthine (mutant E198D/E215D, at 25°C, in TM buffer); 0.0228 s-1 for diphosphate (wild-type, in the presence of 1 mM 9-(5-phospho-beta-D-ribosyl)xanthine); 0.025 s-1 for diphosphate (mutant E215Q, in the presence of 1 mM 9-(5-phospho-beta-D-ribosyl)xanthine); 0.028 s-1 for 9-(5-phospho-beta-D-ribosyl)xanthine (wild-type, at 25°C, in TM buffer); 0.043 s-1 for 9-(5-phospho-beta-D-ribosyl)xanthine (mutant E215Q, at 25°C, in TM buffer); 0.1 s-1 for guanine (mutant E215Q, at 25°C, 40 mM Tris-HCl, pH 7.5, 1 mM 5-phospho-alpha-D-ribose 1-diphosphate); 1.1 s-1 for guanine (mutant E198D/E215D, at 25°C, 40 mM Tris-HCl, pH 7.5, 1 mM 5-phospho-alpha-D-ribose 1-diphosphate); 1.5 s-1 for guanine (mutant E215D, at 25°C, 40 mM Tris-HCl, pH 7.5, 1 mM 5-phospho-alpha-D-ribose 1-diphosphate); 2 s-1 for xanthine (mutant E215Q, at 25°C, 40 mM Tris-HCl, pH 7.5, 1 mM 5-phospho-alpha-D-ribose 1-diphosphate); 2.1 s-1 for 5-phospho-alpha-D-ribose 1-diphosphate (mutant E215Q, at 25°C, 40 mM Tris-HCl, pH 7.5, 1 mM hypoxanthine); 2.2 s-1 for hypoxanthine (mutant E198D/E215D, at 25°C, 40 mM Tris-HCl, pH 7.5, 1 mM 5-phospho-alpha-D-ribose 1-diphosphate); 2.4 s-1 for hypoxanthine (mutant E215Q, at 25°C, 40 mM Tris-HCl, pH 7.5, 1 mM 5-phospho-alpha-D-ribose 1-diphosphate); 2.6 s-1 for 5-phospho-alpha-D-ribose 1-diphosphate (mutant E215Q, at 25°C, 40 mM Tris-HCl, pH 7.5, 1 mM xanthine); 3.1 s-1 for hypoxanthine (wild-type, at 25°C, 40 mM Tris-HCl, pH 7.5, 1 mM 5-phospho-alpha-D-ribose 1-diphosphate); 3.3 s-1 for guanine (mutant E198D, at 25°C, 40 mM Tris-HCl, pH 7.5, 1 mM 5-phospho-alpha-D-ribose 1-diphosphate); 3.5 s-1 for xanthine (wild-type, at 25°C, 40 mM Tris-HCl, pH 7.5, 1 mM 5-phospho-alpha-D-ribose 1-diphosphate); 3.6 s-1 for 5-phospho-alpha-D-ribose 1-diphosphate (mutant E198D/E215D, at 25°C, 40 mM Tris-HCl, pH 7.5, 1 mM hypoxanthine); 3.9 s-1 for 5-phospho-alpha-D-ribose 1-diphosphate (wild-type, at 25°C, 40 mM Tris-HCl, pH 7.5, 1 mM hypoxanthine); 3.9 s-1 for 5-phospho-alpha-D-ribose 1-diphosphate (wild-type, at 25°C, 40 mM Tris-HCl, pH 7.5, 1 mM xanthine); 6.7 s-1 for 5-phospho-alpha-D-ribose 1-diphosphate (mutant E215D, at 25°C, 40 mM Tris-HCl, pH 7.5, 1 mM hypoxanthine); 7.1 s-1 for hypoxanthine (mutant E198D, at 25°C, 40 mM Tris-HCl, pH 7.5, 1 mM 5-phospho-alpha-D-ribose 1-diphosphate); 8.4 s-1 for 5-phospho-alpha-D-ribose 1-diphosphate (mutant E198D, at 25°C, 40 mM Tris-HCl, pH 7.5, 1 mM hypoxanthine); 8.7 s-1 for hypoxanthine (mutant E215D, at 25°C, 40 mM Tris-HCl, pH 7.5, 1 mM 5-phospho-alpha-D-ribose 1-diphosphate); 12.3 s-1 for 5-phospho-alpha-D-ribose 1-diphosphate (mutant E198D/E215D, at 25°C, 40 mM Tris-HCl, pH 7.5, 1 mM xanthine); 15.1 s-1 for 5-phospho-alpha-D-ribose 1-diphosphate (mutant E215D, at 25°C, 40 mM Tris-HCl, pH 7.5, 1 mM xanthine); 16.4 s-1 for xanthine (mutant E198D/E215D, at 25°C, 40 mM Tris-HCl, pH 7.5, 1 mM 5-phospho-alpha-D-ribose 1-diphosphate); 17.5 s-1 for xanthine (mutant E215D, at 25°C, 40 mM Tris-HCl, pH 7.5, 1 mM 5-phospho-alpha-D-ribose 1-diphosphate); 20.7 s-1 for 5-phospho-alpha-D-ribose 1-diphosphate (mutant E198D, at 25°C, 40 mM Tris-HCl, pH 7.5, 1 mM xanthine); 23.3 s-1 for xanthine (mutant E198D, at 25°C, 40 mM Tris-HCl, pH 7.5, 1 mM 5-phospho-alpha-D-ribose 1-diphosphate)
Function: physiological function (Sphi609 cells expressing wild-type XPRT grow in minimal medium supplemented with xanthine but not in medium containing hypoxanthine or guanine. In contrast, Escherichia coli Sphi609 transformed with E198D or E215D exhibit vigorous growth with xanthine or hypoxanthine but notably less growth with guanine. Sphi609 transformants expressing E215Q or E198D/E215D proliferate robustly in xanthine, hypoxanthine, and guanine)
Variants: E198D (increases the turnover rates of the xanthine phosphoribosyltransferase without altering purine nucleobase specificity, converts the xanthine phosphoribosyltransferase into a broad-specificity enzyme capable of utilizing guanine, hypoxanthine, and xanthine as substrates. Can accommodate GMP in the active site); E198D/E215D (catalyzes robust guanine phosphoribosylation. Exhibits similar kinetic parameters in the presence of Mg2+ or Mn2+ as the wild-type. Substitution of Mg2+ with Mn2+ does not alter the hypoxanthine phosphoribosylation activity); E215D (increases the turnover rates of the xanthine phosphoribosyltransferase without altering purine nucleobase specificity, converts the xanthine phosphoribosyltransferase into a broad-specificity enzyme capable of utilizing guanine, hypoxanthine, and xanthine as substrates. Can accommodate GMP in the active site); E215Q (can accommodate GMP in the active site)
Molecular weight: 27000 Da (gel filtration)
Storage: -80°C, 10 mM Tris-HCl buffer, pH 7.5
Cloning: Escherichia coli Sphi606 or Sphi609 cells transformed with pSelect-LdXPRT, pSelectldxprtE198D, pSelect-ldxprtE215D, pSelect-ldxprtE215Q and pSelectldxprtE198,215D
Purification: by gel filtration, more than 95% pure
Names used: XPRT

Del Arco, J.; Martinez, M.; Donday, M.; Clemente-Suarez, V.; Fernandez-Lucas, J. Cloning, expression and biochemical characterization of xanthine and adenine phosphoribosyltransferases from Thermus thermophilus HB8 (2018), Biocatal. Biotransform., 36, 216-223 .
Organisms: Thermus thermophilus, Thermus thermophilus ATCC 27634, Thermus thermophilus DSM 579
Protein: TTHA0535 (Q5SKV8) [Thermus thermophilus, Thermus thermophilus ATCC 27634, Thermus thermophilus DSM 579]
Natural substrates and products: xanthine + 5-phospho-alpha-D-ribose 1-diphosphate <=> XMP + diphosphate [Thermus thermophilus, Thermus thermophilus DSM 579, Thermus thermophilus ATCC 27634]
Substrates and products: guanine + 5-phospho-alpha-D-ribose 1-diphosphate <=> GMP + diphosphate [Thermus thermophilus, Thermus thermophilus DSM 579, Thermus thermophilus ATCC 27634]; hypoxanthine + 5-phospho-alpha-D-ribose 1-diphosphate <=> IMP + diphosphate (reaction of EC 2.4.2.8) [Thermus thermophilus, Thermus thermophilus DSM 579, Thermus thermophilus ATCC 27634]; substrate specificity, overview. TtXPRT is confirmed as a xanthine phosphoribosyltransferase. Furthermore, TtXPRT can also slightly recognize hypoxanthine and guanine as substrates, but the activity is low. No activity with adenine [Thermus thermophilus, Thermus thermophilus DSM 579, Thermus thermophilus ATCC 27634]
Metals and ions: Mg2+ (required) [Thermus thermophilus]
Specific activity: 0.1 µmol/min/mg (purified recombinant enzyme, pH 6.0, 70°C, substrate guanine) [Thermus thermophilus]; 0.12 µmol/min/mg (purified recombinant enzyme, pH 6.0, 70°C, substrate hypoxanthine) [Thermus thermophilus]; 1.7 µmol/min/mg (purified recombinant enzyme, pH 6.0, 70°C, substrate xanthine) [Thermus thermophilus]
Function: evolution (conserved XPRT PRPP motif sequence comparisons) [Thermus thermophilus]; physiological function (purine phosphoribosyltransferases, purine PRTs, are essential enzymes in the purine salvage pathway of living organisms. They are involved in the formation of C-N glycosidic bonds in purine nucleosides-5'-monophosphate (NMPs) through the transfer of the 5-phosphoribosyl group from 5-phospho-alpha-D-ribosyl-1-diphosphate (PRPP) to purine nucleobases in the presence of Mg2+) [Thermus thermophilus]
Subunits: homotetramer (4 * 17100, calculated from amino acid sequence) [Thermus thermophilus]; homotetramer (4 * 19020, about, sequence calculation, 4 * 19000, His-tagged recombinant enzyme TtXPRT, SDS-PAGE) [Thermus thermophilus]
Molecular weight: analytical ultracentrifugation analysis [Thermus thermophilus]
pH optimum: 6 (recombinant enzyme) [Thermus thermophilus]
pH range: 4-8.5 (activity range, recombinant enzyme, highest activity at pH 5.0-6.0, profile overview) [Thermus thermophilus]
Temperature optimum: 70 °C (recombinant enzyme) [Thermus thermophilus]
Temperature range: 30-90 °C (and above, activity range, profile overview. Recombinant enzyme displays a strong temperature dependence with over 75% of relative activity at 60-90°C) [Thermus thermophilus]
Storage: -20--80°C, purified recombinant His-tagged enzyme, 70-80% activity reamining after 70 days [Thermus thermophilus]; 4°C, purified recombinant His-tagged enzyme, 85% activity remaining after 70 days [Thermus thermophilus]
Cloning: gene xprt, DNA and amino acid sequence determination and analysis, recombinant expression of N-terminally His6-tagged enzyme in Escherichia coli strain BL21(DE3) [Thermus thermophilus]
Purification: recombinant His6-tagged enzyme from Escherichia coli strain BL21(DE3) by heat treatement, nickel affinity chromatography, and gel filtration [Thermus thermophilus]
Names used: ttha0535 [Thermus thermophilus]; TtXPRT [Thermus thermophilus]; xanthine phosphoribosyltransferase [Thermus thermophilus]; XPRT [Thermus thermophilus]